Schematic diagram showing the inhibition of catecholamine secretion and regulation of cardiovascular functions by CST
Chromogranin A and its fragments in cardiovascular, immunometabolic, and cancer regulation. Sushil K. Mahata, et al. Ann N Y Acad Sci. 2019 Nov;1455(1):34-58. PMC6899468, F2

Schematic diagram showing the inhibition of catecholamine secretion and regulation of cardiovascular functions by CST. Acetylcholine released from preganglionic sympathetic endings at the splanchnic–adrenal synapse binds to nicotinic acetylcholine receptors and induces influx of Na+ inside chromaffin cells resulting in the depolarization of the cell membrane and opening of voltage‐gated Ca2+ channels. Increased cytosolic Ca2+ concentration stimulates the transcription of Chga and induces exocytotic release of the secretory cocktail containing catecholamines, CST, ATP, chromogranins, and neuropeptides. Exocytotically released CST inhibits further release of catecholamines by an autocrine/paracrine mechanism; decreases blood pressure and improves BRS and HRV by inhibiting catecholamine secretion; causes vasodilation by stimulating massive release of histamine; and decreases inotropy and lusitropy by activating the β2‐AR‐Gi/o‐protein–PI‐3K–AKT–NO–cGMP signaling pathway. Ach, acetylcholine; BRS, baroreflex sensitivity; CA, catecholamine; CBP, CREB binding protein; CgA, chromogranin A protein; CREB, cAMP‐responsive element–binding protein; DA, dopamine; ERK, extracellular signal–regulated kinase; GA, Golgi apparatus; HRV, heart rate variability; MC, mitochondria; NE, norepinephrine; NTS, nucleus tractus solitarius; PKC, protein kinase C; PSNS, peripheral sympathetic nervous system; RER, rough endoplasmic reticulum; SNS, sympathetic nervous system; Tyr, tyrosine.

Automatic matches of the figure's words to Homo sapiens gene names (unchecked): NTS, 107966124, CHGA, CGA
